phosphopyruvate hydratase (EC 4.2.1.11): catalytic mechanism

Yeast enolase (2-phospho-D-glycerate hydrolase) is a metalloenzyme which catalyses the reversible dehydration of D-2-phos-phoglycerate (PGA) to phosphoenolpyruvate (PEP). The enzyme has an absolute requirement for the presence of a divalent cation, as is characteristic of the enolase family. Mitochondrial targeting of tRK1 in yeast is achieved by the successive actions of enolase 2 and the precursor of the mitochondrial lysyl-tRNA synthetase (preMSK). At the mitochondrial outer membrane, preMSK takes over enolase to start the import process properly; A fraction of the canonical tRNA L-form tRK1 pool is deviated from the cytosolic translation process by the enolase 2, which favours the tRNA conformational change leading to the formation of the F-form.
Reference protein: Enolase 1, ENO1 (P00924) of Saccharomyces cerevisiae (strain ATCC 204508 / S288c) (Baker's yeast)
Reaction: 2-phosphonato-D-glycerate(3-) (CHEBI:58289) => phosphonatoenolpyruvate (CHEBI:58702) + water (CHEBI:15377)

Mechanism proposal 1 (rating 3 of 3): This enzyme catalyses the inter-conversion of 2-PGA and PEP in a reversible manner. In the dehydration direction (shown here) both Lys345 and Glu211 (the catalytic acid/base pair) are neutral in charge [PMID:8634301, PMID:12846578]. At the end of the dehydration reaction, the residues are in the correct protonation state to perform the hydration reaction, i.e. Lys345 is positively charged and Glu211 negatively charged. It is assumed that at physiological pH that both protonation states of the enzyme coexist in reasonable proportions [PMID:12846578].
Step 1. Neutral Lys345 abstracts the proton alpha to the carbonyl group forming an oxyanion intermediate, which is stabilised by Lys396 and Mg(II) cations.
Step 2. The oxyanion collapses, with concomitant double bond rearrangement, resulting in the elimination of the hydroxyl group, which abstracts a proton from the neutral Glu211.
Chemical components: intermediate terminated, overall product formed, proton transfer, unimolecular elimination by the conjugate base, intermediate collapse, assisted keto-enol tautomerisation, dehydration, overall reactant used, intermediate formation, rate-determining step
References: SF2312 is a natural phosphonate inhibitor of enolase (PMID:27723749); Mechanism of enolase: the crystal structure of enolase-magnesium-2-phosphoglycerate/phosphoenolpyruvate complex at 2.2-.ANG. resolution (PMID:2007120); pH Dependence of the Reaction Catalyzed by Yeast Mg−Enolase† (PMID:9790688); Reverse Protonation Is the Key to General Acid−Base Catalysis in Enolase†,‡ (PMID:12846578); Role of metal ions in catalysis by enolase: an ordered kinetic mechanism for a single substrate enzyme. (PMID:11434770); A Carboxylate Oxygen of the Substrate Bridges the Magnesium Ions at the Active Site of Enolase: Structure of the Yeast Enzyme Complexed with the Equilibrium Mixture of 2-Phosphoglycerate and Phosphoenolpyruvate at 1.8 Å Resolution†,‡ (PMID:8605183); Toward Identification of Acid/Base Catalysts in the Active Site of Enolase: Comparison of the Properties of K345A, E168Q, and E211Q Variants† (PMID:8634301); The Catalytic Mn2+Sites in the Enolase−Inhibitor Complex: Crystallography, Single-Crystal EPR, and DFT Calculations (PMID:17367133); The H159A Mutant of Yeast Enolase 1 Has Significant Activity (PMID:11027610); Octameric structure ofStaphylococcus aureusenolase in complex with phosphoenolpyruvate (PMID:26627653); Effect of site-directed mutagenesis of His373 of yeast enolase on some of its physical and enzymatic properties (PMID:9217018); Structures of asymmetric complexes of human neuron specific enolase with resolved substrate and product and an analogous complex with two inhibitors indicate subunit interaction and inhibitor cooperativity (PMID:22437160); A Moonlighting Human Protein Is Involved in Mitochondrial Import of tRNA (PMID:25918939); Catalytic metal ion binding in enolase: the crystal structure of an enolase-Mn2+-phosphonoacetohydroxamate complex at 2.4-A resolution. (PMID:8193144); Comprehensive structural analysis of the open and closed conformations of Theileria annulata enolase by molecular modelling and docking (PMID:27343873)

Mechanism proposal 2 (rating 1 of 3): Dehydration proceeds via an EC1B mechanism. Rate determining deprotonation of the substrate C-2 proton by the catalytic base leads to Sp2 hybridization of the C-2 atom, forming an enolate and then subsequent trans-elimination of the C-3 hydroxyl group is facilitated by the proton donor His 159 residue. The eliminated water molecule is incorporated into the coordination sphere of the catalytic divalent Mg ion.
Step 1. 
References: pH Dependence of the Reaction Catalyzed by Yeast Mg−Enolase† (PMID:9790688); Catalytic metal ion binding in enolase: the crystal structure of an enolase-Mn2+-phosphonoacetohydroxamate complex at 2.4-A resolution. (PMID:8193144)

Catalytic residues:
- Glu212 (Glu211 in PDB 7enl chain A, CATH 3.20.20.120): electrostatic stabiliser, hydrogen bond acceptor, hydrogen bond donor, proton donor
- His374 (His373 in PDB 7enl chain A, CATH 3.20.20.120): electrostatic stabiliser, hydrogen bond donor
- Glu169 (Glu168 in PDB 7enl chain A, CATH 3.20.20.120): activator, electrostatic stabiliser, hydrogen bond acceptor, increase acidity, repulsive charge-charge interaction
- Lys397 (Lys396 in PDB 7enl chain A, CATH 3.20.20.120): electrostatic stabiliser, hydrogen bond donor, proton shuttle (general acid/base)
- Lys346 (Lys345 in PDB 7enl chain A, CATH 3.20.20.120): electrostatic stabiliser, hydrogen bond acceptor, hydrogen bond donor, proton acceptor
- Ser40 (Ser39 in PDB 7enl chain A, CATH 3.30.390.10): metal ligand
- Asp247 (Asp246 in PDB 7enl chain A, CATH 3.20.20.120): metal ligand
- Glu296 (Glu295 in PDB 7enl chain A, CATH 3.20.20.120): metal ligand
- Asp321 (Asp320 in PDB 7enl chain A, CATH 3.20.20.120): metal ligand
- His160 (His159 in PDB 7enl chain A, CATH 3.20.20.120): electrostatic stabiliser, proton shuttle (general acid/base)
